Reaction: H2O2 + Hydroquinone <-> 2 H2O + 1,4-Benzoquinone (SABIO-RK)

Bjerkandera adusta: versatile peroxidase (EC 1.11.1.16). Source: A study on reducing substrates of manganese-oxidizing peroxidases from Pleurotus eryngii and Bjerkandera adusta (PMID 9654123).
  - Hydroquinone + H2O2 => 1,4-Benzoquinone + H2O; rate law Michaelis-Menten; pH 3.5; Km(Hydroquinone) 1e-05 M, concentration(H2O2) 0.0001 M, Vmax 0.0002667 mol s^-1 g^-1
Pleurotus eryngii: versatile peroxidase (EC 1.11.1.16), vpl2 (O94753). Source: A study on reducing substrates of manganese-oxidizing peroxidases from Pleurotus eryngii and Bjerkandera adusta (PMID 9654123).
  - H2O2 + Hydroquinone => H2O + 1,4-Benzoquinone; rate law Michaelis-Menten; pH 3.5; concentration(H2O2) 0.0001 M, Km(Hydroquinone) 2.2e-05 M, Vmax 0.0003167 mol s^-1 g^-1